# SIAH2
Type: protein
Organism: Homo sapiens
Identifier: O43255
Protein name: E3 ubiquitin-protein ligase SIAH2

Targets:
1. SIAH2 up-regulates HIF1A (indirect). PMID 17003045
2. SIAH2 destabilizes AKAP1 by polyubiquitination. PMID 18323779
3. SIAH2 destabilizes PSMD4 by polyubiquitination. PMID 19240029
4. SIAH2 down-regulates SNCAIP by ubiquitination. PMID 16174773